Organism: Homo sapiens
Source: DisGeNet, disease

Members (4):
GNS, HGSNAT, NAGLU, SGSH

Category: Mucopolysaccharidosis III